Reaction: diphosphate (MNXM11) + Carbon (MNXM16525) + AMP (MNXM728294) = ATP (MNXM3) + Hexadecatetraenoic Acid (MNXM526244) + CoA (MNXM727276)
Not balanced or not checked.
Compounds:
- diphosphate (MNXM11; chebi:33019), HO7P2, charge -3, SMILES [H]OP(=O)([O-])OP(=O)([O-])[O-]
- Carbon (MNXM16525; keggC:C06265)
- AMP (MNXM728294; chebi:456215), C10H12N5O7P, charge -2, SMILES NC1=NC=NC2=C1N=CN2[C@@H]1O[C@H](COP(=O)([O-])[O-])[C@@H](O)[C@H]1O
- ATP (MNXM3; chebi:30616), C10H12N5O13P3, charge -4, SMILES NC1=NC=NC2=C1N=CN2[C@@H]1O[C@H](COP(=O)([O-])OP(=O)([O-])OP(=O)([O-])[O-])[C@@H](O)[C@H]1O
- Hexadecatetraenoic Acid (MNXM526244; seedM:cpd29960)
- CoA (MNXM727276; chebi:57287), C21H32N7O16P3S, charge -4, SMILES CC(C)(COP(=O)([O-])OP(=O)([O-])OC[C@H]1O[C@@H](N2C=NC3=C2N=CN=C3N)[C@H](O)[C@@H]1OP(=O)([O-])[O-])[C@@H](O)C(=O)NCCC(=O)NCCS

The same reaction in each source database:
- ModelSEED: ATP + CoA + Hexadecatetraenoic Acid = PPi + AMP + C

Names: Acyl-CoA Synthetase; JM_Cre_208; long-chain-fatty-acid--CoA ligase
EC numbers: 6.2.1.3 (long-chain-fatty-acid--CoA ligase)
Source identifiers: ModelSEED rxn33916
MetaNetX MNXR180427
